Operon: yaeF
Organism: Escherichia coli K-12 MG1655
Source: RegulonDB 14.5
Location: 216179-217003, reverse strand
Promoter sequences: the transcription start is the capital letter

Genes in order:
1. yaeF (b0193): peptidase C92 family protein YaeF

Transcription units:
- yaeF; repressed by Nac. Weak evidence.
